Pathway figure: Recursive random forest algorithm for constructing multilayered hierarchical gene regulatory networks that govern biological pathways.
Paper: Recursive random forest algorithm for constructing multilayered hierarchical gene regulatory networks that govern biological pathways. Wenping Deng, et al. PLoS One. 2017;12(2):e0171532. PMC5291523, Fig 3
Automatic matches of the figure's words to Homo sapiens gene names (unchecked): CDC5L, CRHR2, COL1A1, SND1, TRNT1, COL1A2, IRX4, NDST2, BRD2, KRT85, HERPUD1

Caption: A. The four-layered hGRN constructed with the BWERF algorithm. B. The four-layered hGRN built from GENIE3. The input files for BWERF and GENIE3 included the expression profiles of 1602 transcription factors and 22 lignocellulosic pathway genes (green nodes at bottom layers). The nodes with red color highlighted in both networks are known regulatory TFs regulating lignocellulosic pathway in existing knowledgebase. The data, edge list as well as gene IDs represented by each symbol can be found in .
